References for The Phage Portal Protein 2 (PPP2) Family (TC 1.W.2)
============================================================

Duda, R.L., K. Martincic, and R.W. Hendrix. (1995). Genetic basis of bacteriophage HK97 prohead assembly. J. Mol. Biol. 247: 636-647.
Huet, A., R.L. Duda, R.W. Hendrix, P. Boulanger, and J.F. Conway. (2016). Correct Assembly of the Bacteriophage T5 Procapsid Requires Both the Maturation Protease and the Portal Complex. J. Mol. Biol. 428: 165-181.